Riboflavin biosynthesis in Lawsonia intracellularis (strain PHE/MN1-00)

Class: Cofactor biosynthesis

Sub-pathway: riboflavin from 2-hydroxy-3-oxobutyl phosphate and 5-amino-6-(D-ribitylamino)uracil
Step 1 of 2: 6,7-dimethyl-8-ribityllumazine synthase, gene ribH (LI0154), UniProt Q1MS15, EC 2.5.1.78
  (2S)-2-hydroxy-3-oxobutyl phosphate + 5-amino-6-(D-ribitylamino)uracil = 6,7-dimethyl-8-(1-D-ribityl)lumazine + phosphate + 2 H2O + H(+) [RHEA:26152]
  Function: Catalyzes the formation of 6,7-dimethyl-8-ribityllumazine by condensation of 5-amino-6-(D-ribitylamino)uracil with 3,4-dihydroxy-2-butanone 4-phosphate. This is the penultimate step in the biosynthesis of riboflavin.
  Evidence for the pathway: by sequence model
